Drug group: Gemifloxacin
KEGG drug group DG00627

## Class
- Antibacterial
- DG01550  Quinolone
- DG01549  Fluoroquinolone

## Members
- D08012  Gemifloxacin (INN)
- D02471  Gemifloxacin mesylate (USAN)

## Comment
- ATC code: J01MA15
